Source: MetaCyc pathway diagram

Processes:
1. H2O + GGPP => (6E,10E)-geranyllinalool + diphosphate
   catalysed by: geranyllinalool synthase
2. a reduced [NADPH-hemoprotein reductase] + O2 + (6E,10E)-geranyllinalool => but-3-en-2-one + TMTT + an oxidized [NADPH-hemoprotein reductase] + 2 H2O
   catalysed by: TMTT synthase / DMNT synthase

This is the pathway (E,E)-4,8,12-trimethyltrideca-1,3,7,11-tetraene biosynthesis

Identifier: PWY-6668
